Caption: General view of the electron transport chain. This pathway is a series of five complexes transferring electrons from donors (NADH or FADH2) to acceptors (final acceptor is O2) and generates an electrochemical gradient which drives the synthesis of ATP.
Paper: Energy Metabolism in Cancer: The Roles of STAT3 and STAT5 in the Regulation of Metabolism-Related Genes. Arturo Valle-Mendiola, et al. Cancers (Basel). 2020 Jan;12(1):124. PMC7016889, Figure 4
Pathway figure: General view of the electron transport chain
